1-aminocyclopropane-1-carboxylic acid
Homo sapiens, Comparative Toxicogenomics Database, MeSH C023863

Effects on cell and tissue processes:
- [sodium arsenite affects amino acid metabolic process] which results in increased abundance of 1-aminocyclopropane-1-carboxylic acid, in Hep G2 Cells (PMID 38734222)
